EC 4.6.1.18: pancreatic ribonuclease (BRENDA) (part 1 of 9)
KEGG pathways: Pyrimidine metabolism

Protein in Bos taurus: studied in [Pace 1990, Richards 1971, Blackburn 1982, Anfinsen 1961, Fink 1988, Corbishley 1984, Palmer 1984, Ahmad 1983, Sagar 1983, Lin 1983, Ahmad 1979, Matheson 1979, Leone 1977, Weickmann 1981, Moore 1973, Beintema 1973, Pittz 1971, Gerlsma 1976, Bond 1990, Hofsteenge 1991, Neumann 1994, Boix 1996, Balakrishnan 1997, Liu 1998, Korn 2000]; studied in [Fujii 2000, Shin 2002, Ghosh 2004, Libonati 2004, Yan 2006, Mehta 2004, Sica 2004, Safarian 2003, Larson 2007, Tan 2007a, Wang 2006a, Font 2006b, Hsu 2006, Johnson 2006, Pradeep 2006, Volynskaya 2006, Li 2007, Anissimova 2006, Sardar 2006, Skewis 2008, Pouckova 2006, Zhang 2006, Younus 2006, Font 2006c, Simons 2007]; studied in [Gautschi 2008, Pearce 2009, Dickson 2009, Almarza 2009, Lee 2009, Lopez-Alonso 2010, Shahhoseini 2009, Goldschmidt 2010, Ghosh 2009, Arai 2010, Doucet 2011, Cuchillo 2011, Vottariello 2010, Debnath 2010, Geiger 2011, Miller 2010, Graham 2011, Miller 2011, Fiorini 2014, Tomita 2012, Amiri 2012]; mutant [Iwaoka 1998]; RNASE1 (P61823) (bovine) [Berisio 2002, Fujii 2002, Chatani 2002]; RNASE1 (P61823) [Kadonosono 2003, Klink 2000, Chatani 2001b, Gotte 2006, Maiti 2006, Bucci 2005, K๖ditz 2004, Smith 2003, Schultz 2005, Merkley 2008, Font 2006a, Leonidas 2006, Polydoridis 2007, Choi 2008, Cozza 2008, Leich 2006, Moussaoui 2007, Ghosh 2007, Pradeep 2007, Merlino 2009a, Yagi 2009, Tsirkone 2009, Larson 2010, Allgaier 2010, Debnath 2009a]; RNASE1 (P61823) [Debnath 2009b, Pecher 2009, Vila 2009, Holloway 2009, Day 2009, Samanta 2009, Dechene 2009, Kurpiewska 2009, Samanta 2011, Doucet 2010, Merlino 2012, Sakaue 2017, Vermeire 2015, Kurpiewska 2016, Picone 2015]; bovine [Chatani 2000, Sorrentino 2000, Chatani 2001a, Tanimizu 2002, Safarian 2000]; Type XII A, commercial product, Sigma [Yakovlev 2007]; Type XII-A, commercial preparation [Pouckova 2007]; commercial preparation [Noronha 2007, Schnell 2006]; commercial product [Tan 2007b, Wang 2006b]; RNASE1 (P61823) (commercial preparation) [Moosavi-Movahedi 2006]; SRN (P00669) [Ercole 2009]; SRN (P00669) (isozymes RNase A and BS-RNase) [Gagne 2013]
Reaction and mechanism in Bos taurus: an [RNA] containing cytidine + H2O = an [RNA]-3'-cytidine-3'-phosphate + a 5'-hydroxy-ribonucleotide-3'-[RNA] (the catalytic site of the enzyme is mainly composed of His12, His119, Gln11, Lys41 and Asp121. The conformation of Lys41 and Gln11 are pH dependent and their occurrence is correlated to the release of a sulfate ion from the active site at neutral pH. The sulfate anion is progressively released with pH and water molecules occupy the active site at pH 7.1. The enzyme adopts different conformational states in different pH conditions. In the protonated state, Lys41 points towards the active site both in the presence and in the absence of sulfate and acts as a general base during catalysis) [Berisio 2002]; an [RNA] containing cytidine + H2O = an [RNA]-3'-cytidine-3'-phosphate + a 5'-hydroxy-ribonucleotide-3'-[RNA] (two isoforms of dimeric enzyme, D-I and D-II) [Sorrentino 2000]; an [RNA] containing cytidine + H2O = an [RNA]-3'-cytidine-3'-phosphate + a 5'-hydroxy-ribonucleotide-3'-[RNA] (protein with 124 amino acid residues and four intra-molecular disulfide bonds. In the presence of oxidized and reduced dithiothreitol at pH 8.0 and 25ΒΊC, the enzyme folds through pathways involving a rapid pre-equilibrium resulting in an ensemble of three-disulfide intermediate species. Protein disulfide isomerase catalyzes the conversion of the intermediates to the native enzyme, by acting as both a chaperone and an oxidase on the on-pathway intermediate) [Shin 2002]; an [RNA] containing cytidine + H2O = an [RNA]-3'-cytidine-3'-phosphate + a 5'-hydroxy-ribonucleotide-3'-[RNA] (the enzyme is composed of 124 amino acid residues. The amino acid residues involved in catalysis are His12, His119 and Lys41. The enzyme has six substrate binding subsites. One of them, B1, binds only to pyrimidine nucleotides and prefers to bind cytidine rather than uridine. Thr45 of the B1 subsite contributes to the enzyme substrate specificity and plays an important role in catalysis. Phe120 in the B1 subsite enhances substrate binding with the aid of its pi electron and hydrophobicity. Asn71 in the B2 subsite is responsible for productive interactions leading to efficient activity, and Glu111 in the same subsite contributes to substrate binding only in the binding of guanosine. Lys7, Arg10 and Gln11 in the P2 subsite also play an important role in catalysis. Some amino acid residues are located in the vicinity of the catalytic residues and contribute to the catalytic reaction by interacting with catalytic residues. Lys7, Arg10 and Lys66 maintain the optimum pKa of His12 and His119. Asp121 positions the proper tautomer of His119. Phe120 is responsible for the strict positioning of His119, and contributes to conformational stability. Tyr97 is involved in maintaining the correct position of Lys41. Cys65-Cys72 are located close to the catalytic and substrate binding residues and contribute to the proper spatial alignment of these residues) [Chatani 2001b]
Reaction and mechanism in Bos taurus: an [RNA] containing cytidine + H2O = an [RNA]-3'-cytidine-3'-phosphate + a 5'-hydroxy-ribonucleotide-3'-[RNA] (pyrimidine-specific endoribonuclease which cleaves 3',5'-phosphodiester bonds of single strand RNA via transphosphorylation and subsequent hydrolysis reactions) [Tanimizu 2002]; an [RNA] containing cytidine + H2O = an [RNA]-3'-cytidine-3'-phosphate + a 5'-hydroxy-ribonucleotide-3'-[RNA] (sequential binding of the monomeric substrate in a concentration-dependent manner makes up the active site of the enzyme) [Safarian 2000]; an [RNA] containing cytidine + H2O = an [RNA]-3'-cytidine-3'-phosphate + a 5'-hydroxy-ribonucleotide-3'-[RNA] His12, His119 and Lys41 comprise the catalytic site, and several other amino acid residues serve as substrate binding subsites. The mutagenic replacement of Phe120 causes a positional change in His119 and that is a major cause in decreasing the activity of the enzyme. Phe120 is important in fixing the proper spatial position of His119 near the C-terminal region for efficient activity. Phe120 interacts not directly with His119, but with the hydrophobic core [Chatani 2002]; an [RNA] containing cytidine + H2O = an [RNA]-3'-cytidine-3'-phosphate + a 5'-hydroxy-ribonucleotide-3'-[RNA] (His119 and His12 play an important structural role in active site of RNase A) [Safarian 2003]; an [RNA] containing cytidine + H2O = an [RNA]-3'-cytidine-3'-phosphate + a 5'-hydroxy-ribonucleotide-3'-[RNA] (enzymatic reaction mechanism, analysis of different versions, e.g. mechanism of Mathias and Rabin for catalysis of the hydrolysis of cytidine 2',3'-cyclic phosphate by RNase A, overview. Model of the RNase A-substrate complex, subsites of RNase A. Bn, Rn, and Rho_n are nucleobase-, ribose-, and phosphate-binding subsites, respectively) [Cuchillo 2011]; an [RNA] containing cytidine + H2O = an [RNA]-3'-cytidine-3'-phosphate + a 5'-hydroxy-ribonucleotide-3'-[RNA] (RNase A catalyzes a well-characterized acid-base mechanism involving two histidines (His12 and His119) and a transition state stabilizing positive charge (Lys41). The transphosphorylation of a single-stranded RNA molecule by the enzyme yields a 2',3'-cyclic phosphomonoester intermediate, which can be expelled from the active site or hydrolyzed in a microscopic reverse reaction involving the same two histidines) [Gagne 2013]
Natural substrates and products in Bos taurus: RNA + H2O -> 3'-phosphomononucleotides + 3'-phosphooligonucleotides (endonucleolytic cleavage to 3'-phosphomononucleotides and 3'-phosphooligonucleotides ending in Cp or Up with 2',3'-cyclic phosphate intermediates, e.g. tRNA, 18S and 28S rRNA, yeast RNA,4.5S RNA) [Pace 1990, Richards 1971, Blackburn 1982, Anfinsen 1961, Fink 1988, Corbishley 1984, Palmer 1984, Ahmad 1983, Sagar 1983, Lin 1983, Ahmad 1979, Matheson 1979, Leone 1977, Weickmann 1981, Moore 1973, Beintema 1973, Pittz 1971, Gerlsma 1976, Bond 1990, Neumann 1994, Boix 1996, Korn 2000, Fujii 2000]; RNA + H2O -> 3'-phosphomononucleotides + 3'-phosphooligonucleotides [Wang 2006a]; the enzyme degrades single-stranded and/or double-stranded RNA [Gagne 2013]

References:
[Pace 1990] Pace, C.N.; Laurents, D.V.; Thomson, J.A. pH Dependence of the urea and guanidine hydrochloride denaturation of ribonuclease A and ribonuclease T1 (1990), Biochemistry, 29, 2564-2572.
[Richards 1971] Richards, F.M.; Wyckoff, H.W. Bovine pancreatc ribonuclease (1971), The Enzymes, 3rd Ed. (Boyer, P. D. , ed. ), 4, 647-806.
[Blackburn 1982] Blackburn, P.; Moore, S. Pancreatic ribonuclease (1982), The Enzymes, 3rd Ed. (Boyer, P. D. , ed. ), 15, 317-433.
[Anfinsen 1961] Anfinsen, C.B.; White, F.H. The ribonucleases: occurence, structure and properties (1961), The Enzymes, 2nd Ed. (Boyer, P. D. ; Lardy, H. ; Myrbäck, K. , eds. ), 5, 95-122.
[Fink 1988] Fink, A.L.; Anderson, W.D.; Hattersley, J.E.; Lustig, B.S. The effect of methanol and temperature on the kinetics of refolding of ribonuclease A (1988), FEBS Lett., 236, 190-194.
[Corbishley 1984] Corbishley, T.P.; Johnson, P.J.; Williams, R. Serum ribonuclease (1984), Methods Enzym. Anal. , 3rd Ed. (Bergmeyer, H. U. , ed. ), 4, 134-143.
[Palmer 1984] Palmer, R.A.; Moss, D.S.; Haneef, I.; Borkakoti, N. An X-ray refinement study on the binding of ribonuclease-A to cytidine-N(3)-oxide 2'-phosphate (1984), Biochim. Biophys. Acta, 785, 81-88.
[Ahmad 1983] Ahmad, F. Free energy changes in ribonuclease A denaturation. Effect of urea, guanidine hydrochloride, and lithium salts (1983), J. Biol. Chem., 258, 11143-11146.
[Sagar 1983] Sagar, A.J.; Pandit, M.W. Denaturation studies on bovine pancreatic ribonuclease. Effect of trichloroacetic acid (1983), Biochim. Biophys. Acta, 743, 303-309.
[Lin 1983] Lin, L.N.; Brandts, J.F. Mechanism for the unfolding and refolding of ribonuclease A. Simulations using a simple model with no structural intermediates (1983), Biochemistry, 22, 573-580.
[Ahmad 1979] Ahmad, F.; Bigelow, C.C. The denaturation of ribonuclease A by combinations of urea and salt denaturants (1979), J. Mol. Biol., 131, 607-617.
[Matheson 1979] Matheson, R.R.; Scheraga, H.A. Steps in the pathway of the thermal unfolding of ribonuclease A. A nonspecific photochemical surface-labeling study (1979), Biochemistry, 18, 2437-2445.
[Leone 1977] Leone, E.; D'Alessio, G.; Biochem. Soc. Trans. 5, 466-470 (1977) Structure and properties of seminal ribonuclease
[Weickmann 1981] Weickmann, J.L.; Elson, M.; Glitz, D.G. Purification and characterization of human pancreatic ribonuclease (1981), Biochemistry, 20, 1272-1278.
[Moore 1973] Moore, S.; Stein, W.H. Chemical structures of pancreatic ribonuclease and deoxyribonuclease (1973), Science, 180, 458-464.
[Beintema 1973] Beintema, J.J.; Campagne, R.N.; Gruber, M. Rat pancreatic ribonuclease. I. Isolation and properties (1973), Biochim. Biophys. Acta, 310, 148-160.
[Pittz 1971] Pittz, E.P.; Bello, J. Studies on bovine pancreatic ribonuclease A and model compounds in aqueous 2-methyl-2,4-pentanediol. I. Amino acid solubility, thermal reversibility of ribonuclease A, and preferential hydration of ribonuclease A crystals (1971), Arch. Biochem. Biophys., 146, 513-524.
[Gerlsma 1976] Gerlsma, S.Y.; Stuur, E.R. The effects from combining urea and an alcohol on the heat-induced reversible denaturation of ribonuclease (1976), Int. J. Pept. Protein Res., 8, 3-12.
[Bond 1990] Bond, M.D.; Vallee, B.L.; Biochemistry 29, 3341-3349 (1990) Replacement of residues 8-22 of angiogenin with 7-21 of RNase A selectively affects protein synthesis inhibition and angiogenesis
[Hofsteenge 1991] Hofsteenge, J.; Servis, C.; Stone, S.R. Studies on the interaction of ribonuclease inhibitor with pancreatic ribonuclease involving differential labeling of cysteinyl residues (1991), J. Biol. Chem., 266, 24198-24204.
[Neumann 1994] Neumann, U.; Hofsteenge, J. Interaction of semisynthetic variants of RNase A with ribonuclease inhibitor (1994), Protein Sci., 3, 248-256.
[Boix 1996] Boix, E.; Wu, Y.; Vasandani, V.M.; Saxena, S.K.; Ardelt, W.; Ladner, J.; Youle, R.J. Role of the N terminus in RNase A homologues: differences in catalytic activity, ribonuclease inhibitor interaction and cytotoxicity (1996), J. Mol. Biol., 257, 992-1007.
[Balakrishnan 1997] Balakrishnan, R.; Ramasubbu, N.; Varughese, K.I.; Parthasarathy, R. Crystal structures of the copper and nickel complexes of RNase A: metal-induced interprotein interactions and identification of a novel copper binding motif (1997), Proc. Natl. Acad. Sci. USA, 94, 9620-9625.
[Iwaoka 1998] Iwaoka, M.; Juminaga, D.; Scheraga, H.A. Regeneration of three-disulfide mutants of bovine pancreatic ribonuclease A missing the 65-72 disulfide bond: characterization of a minor folding pathway of ribonuclease A and kinetic roles of Cys65 and Cys72 (1998), Biochemistry, 37, 4490-4501.
[Liu 1998] Liu, Y.; Hart, P.J.; Schlunegger, M.P.; Eisenberg, D. The crystal structure of a 3D domain-swapped dimer of RNase A at a 2.1-A resolution (1998), Proc. Natl. Acad. Sci. USA, 95, 3437-3442.
[Korn 2000] Korn, K.; Foerster, H.H.; Hahn, U. Phage display of RNase A and an improved method for purification of phages displaying RNases (2000), Biol. Chem., 381, 179-181.
[Fujii 2000] Fujii, T.; Doi, Y.; Ueno, H.; Hayashi, R. Effect of mutagenic replacement of the carboxyl terminal amino acid, val124, on the properties and regeneration of bovine pancreatic ribonuclease A (2000), J. Biochem., 127, 877-881.
[Berisio 2002] Berisio, R.; Sica, F.; Lamzin, V.S.; Wilson, K.S.; Zagari, A.; Mazzarella, L. Atomic resolution structures of ribonuclease A at six pH values (2002), Acta Crystallogr. Sect. D, D58, 441-450.
[Kadonosono 2003] Kadonosono, T.; Chatani, E.; Hayashi, R.; Moriyama, H.; Ueki, T. Minimization of cavity size ensures protein stability and folding: structures of Phe46-replaced bovine pancreatic RNase A (2003), Biochemistry, 42, 10651-10658.
[Chatani 2000] Chatani, E.; Tanimizu, N.; Ueno, H.; Hayashi, R. Expression of soluble bovine pancreatic ribonuclease A in Pichia pastoris and its purification and characterization (2000), Biosci. Biotechnol. Biochem., 64, 2437-2444.
[Sorrentino 2000] Sorrentino, S.; Barone, R.; Bucci, E.; Gotte, G.; Russo, N.; Libonati, M.; D'Alessio, G.; FEBS Lett. 466, 35-39 (2000) The two dimeric forms of RNase A
[Shin 2002] Shin, H.C.; Song, M.C.; Scheraga, H.A. Effect of protein disulfide isomerase on the rate-determining steps of the folding of bovine pancreatic ribonuclease A (2002), FEBS Lett., 521, 77-80.
[Chatani 2001a] Chatani, E.; Tanimizu, N.; Ueno, H.; Hayashi, R. Structural and functional changes in bovine pancreatic ribonuclease A by the replacement of Phe120 with other hydrophobic residues (2001), J. Biochem., 129, 917-922.
[Fujii 2002] Fujii, T.; Ueno, H.; Hayashi, R. Significance of the four carboxyl terminal amino acid residues of bovine pancreatic ribonuclease A for structural folding (2002), J. Biochem., 131, 193-200.
[Klink 2000] Klink, T.A.; Raines, R.T. Conformational stability is a determinant of ribonuclease A cytotoxicity (2000), J. Biol. Chem., 275, 17463-17467.
[Chatani 2001b] Chatani, E.; Hayashi, R. Functional and structural roles of constituent amino acid residues of bovine pancreatic ribonuclease A (2001), J. Biosci. Bioeng., 92, 98-107.
[Tanimizu 2002] Tanimizu, N.; Ueno, H.; Hayashi, R. Replacement of His12 or His119 of bovine pancreatic ribonuclease A with acidic amino acid residues for the modification of activity and stability (2002), J. Biosci. Bioeng., 94, 39-44.
[Safarian 2000] Safarian, S.; Moosavi-Movahedi, A.A. Binding patterns and kinetics of RNase A interaction with RNA (2000), J. Protein Chem., 19, 335-344.
[Chatani 2002] Chatani, E.; Hayashi, R.; Moriyama, H.; Ueki, T. Conformational strictness required for maximum activity and stability of bovine pancreatic ribonuclease A as revealed by crystallographic study of three Phe120 mutants at 1.4 A resolution (2002), Protein Sci., 11, 72-81.
[Ghosh 2004] Ghosh, K.S.; Maiti, T.K.; Dasgupta, S. Green tea polyphenols as inhibitors of ribonuclease A (2004), Biochem. Biophys. Res. Commun., 325, 807-811.
[Libonati 2004] Libonati, M.; Gotte, G. Oligomerization of bovine ribonuclease A: structural and functional features of its multimers (2004), Biochem. J., 380, 311-327.
[Gotte 2006] Gotte, G.; Laurents, D.V.; Libonati, M. Three-dimensional domain-swapped oligomers of ribonuclease A: identification of a fifth tetramer, pentamers and hexamers, and detection of trace heptameric, octameric and nonameric species (2006), Biochim. Biophys. Acta, 1764, 44-54.
[Maiti 2006] Maiti, T.K.; Soumya, D.; Dasgupta, S.; Pathak, T. 3'-N-Alkylamino-3'-deoxy-ara-uridines: a new class of potential inhibitors of ribonuclease A and angiogenin (2006), Bioorg. Med. Chem., 14, 1221-1228.
[Bucci 2005] Bucci, E.; Vitagliano, L.; Barone, R.; Sorrentino, S.; D'Alessio, G.; Graziano, G. On the thermal stability of the two dimeric forms of ribonuclease A (2005), Biophys. Chem., 116, 89-95.
[Yan 2006] Yan, Y.B.; Zhang, J.; He, H.W.; Zhou, H.M. Oligomerization and aggregation of bovine pancreatic ribonuclease A: characteristic events observed by FTIR spectroscopy (2006), Biophys. J., 90, 2525-2533.
[K๖ditz 2004] K๖ditz, J.; Ulbrich-Hofmann, R.; Arnold, U. Probing the unfolding region of ribonuclease A by site-directed mutagenesis (2004), Eur. J. Biochem., 271, 4147-4156.
[Mehta 2004] Mehta, R.; Kundu, A.; Kishore, N. 4-Chlorobutanol induces unusual reversible and irreversible thermal unfolding of ribonuclease A: thermodynamic, kinetic, and conformational characterization (2004), Int. J. Biol. Macromol., 34, 13-20.
[Smith 2003] Smith, B.D.; Soellner, M.B.; Raines, R.T. Potent inhibition of ribonuclease A by oligo(vinylsulfonic acid) (2003), J. Biol. Chem., 278, 20934-20938.
[Sica 2004] Sica, F.; Di Fiore, A.; Merlino, A.; Mazzarella, L. Structure and stability of the non-covalent swapped dimer of bovine seminal ribonuclease: an enzyme tailored to evade ribonuclease protein inhibitor (2004), J. Biol. Chem., 279, 36753-36760.
[Safarian 2003] Safarian, S.; Moosavi-Movahedi, A.A.; Hosseinkhani, S.; Xia, Z.; Habibi-Rezaei, M.; Hosseini, G.; Sorenson, C.; Sheibani, N. The structural and functional studies of His119 and His12 in RNase A via chemical modification (2003), J. Protein Chem., 22, 643-654.
[Schultz 2005] Schultz, D.A.; Friedman, A.M.; White, M.A.; Fox, R.O. The crystal structure of the cis-proline to glycine variant (P114G) of ribonuclease A (2005), Protein Sci., 14, 2862-2870.
[Larson 2007] Larson, S.B.; Day, J.S.; Cudney, R.; McPherson, A. A new crystal form of bovine pancreatic RNase A in complex with 2-deoxyguanosine-5-monophosphate (2007), Acta Crystallogr. Sect. F, F63, 728-733.
[Tan 2007a] Tan, C.J.; Tong, Y.W. Preparation of superparamagnetic ribonuclease A surface-imprinted submicrometer particles for protein recognition in aqueous media (2007), Anal. Chem., 79, 299-306.
[Yakovlev 2007] Yakovlev, G.I.; Mitkevich, V.A.; Struminskaya, N.K.; Varlamov, V.P.; Makarov, A.A. Low molecular weight chitosan is an efficient inhibitor of ribonucleases (2007), Biochem. Biophys. Res. Commun., 357, 584-588.
[Merkley 2008] Merkley, E.D.; Bernard, B.; Daggett, V. Conformational changes below the Tm: molecular dynamics studies of the thermal pretransition of ribonuclease A (2008), Biochemistry, 47, 880-892.
[Wang 2006a] Wang, S.; Li, H. Radical scavenging activity of ribonuclease inhibitor from cow placenta (2006), Biochemistry (Moscow), 71, 520-524.
[Pouckova 2007] Pouckova, P.; Morbio, M.; Vottariello, F.; Laurents, D.V.; Matousek, J.; Soucek, J.; Gotte, G.; Donadelli, M.; Costanzo, C.; Libonati, M. Cytotoxicity of polyspermine-ribonuclease A and polyspermine-dimeric ribonuclease A (2007), Bioconjug. Chem., 18, 1946-1955.
[Font 2006a] Font, J.; Benito, A.; Torrent, J.; Lange, R.; Ribo, M.; Vilanova, M. Pressure- and temperature-induced unfolding studies: thermodynamics of core hydrophobicity and packing of ribonuclease A (2006), Biol. Chem., 387, 285-296.
[Leonidas 2006] Leonidas, D.D.; Maiti, T.K.; Samanta, A.; Dasgupta, S.; Pathak, T.; Zographos, S.E.; Oikonomakos, N.G. The binding of 3-N-piperidine-4-carboxyl-3-deoxy-ara-uridine to ribonuclease A in the crystal (2006), Bioorg. Med. Chem., 14, 6055-6064.
[Font 2006b] Font, J.; Torrent, J.; Ribo, M.; Laurents, D.V.; Balny, C.; Vilanova, M.; Lange, R. Pressure-jump-induced kinetics reveals a hydration dependent folding/unfolding mechanism of ribonuclease A (2006), Biophys. J., 91, 2264-2274.
[Polydoridis 2007] Polydoridis, S.; Leonidas, D.D.; Oikonomakos, N.G.; Archontis, G. Recognition of ribonuclease a by 3-5-pyrophosphate-linked dinucleotide inhibitors: a molecular dynamics/continuum electrostatics analysis (2007), Biophys. J., 92, 1659-1672.
[Noronha 2007] Noronha, M.; Lima, J.C.; Paci, E.; Santos, H.; Macanita, A.L. Tracking local conformational changes of ribonuclease A using picosecond time-resolved fluorescence of the six tyrosine residues (2007), Biophys. J., 92, 4401-4414.
[Choi 2008] Choi, Y.; Lee, J.H.; Hwang, S.; Kim, J.K.; Jeong, K.; Jung, S. Retardation of the unfolding process by single N-glycosylation of ribonuclease A based on molecular dynamics simulations (2008), Biopolymers, 89, 114-123.
[Cozza 2008] Cozza, G.; Moro, S.; Gotte, G. Elucidation of the ribonuclease A aggregation process mediated by 3D domain swapping: a computational approach reveals possible new multimeric structures (2008), Biopolymers, 89, 26-39.
[Hsu 2006] Hsu, C.Y.; Lin, H.Y.; Thomas, J.L.; Wu, B.T.; Chou, T.C. Incorporation of styrene enhances recognition of ribonuclease A by molecularly imprinted polymers (2006), Biosens. Bioelectron., 22, 355-363.
[Johnson 2006] Johnson, R.J.; Lin, S.R.; Raines, R.T. A ribonuclease zymogen activated by the NS3 protease of the hepatitis C virus (2006), FEBS J., 273, 5457-5465.
[Pradeep 2006] Pradeep, L.; Shin, H.C.; Scheraga, H.A. Correlation of folding kinetics with the number and isomerization states of prolines in three homologous proteins of the RNase family (2006), FEBS Lett., 580, 5029-5032.
[Volynskaya 2006] Volynskaya, A.V.; Kasumov, E.A.; Goldanskii, V.I. An evidence for the equilibrium unfolding intermediates of ribonuclease A by tritium labeling method (2006), Int. J. Biol. Macromol., 39, 256-264.
[Li 2007] Li, H.; Wang, S. Kinetics of inhibition of ribonuclease A by Pholiota Nameko polysaccharide (2007), Int. J. Biol. Macromol., 40, 134-138.
[Leich 2006] Leich, F.; Koeditz, J.; Ulbrich-Hofman, R.; Arnold, U. Tandemization endows bovine pancreatic ribonuclease with cytotoxic activity (2006), J. Mol. Biol., 358, 1305-1313.
[Anissimova 2006] Anissimova, M.V.; Baek, W.O.; Varlamov, V.P.; Mrabet, N.T.; Vijayalakshmi, M.A. Natural and chemically induced oligomeric ribonucleases: structural study by immobilized metal ion affinity electrophoresis and their functional relationship (2006), J. Mol. Recognit., 19, 287-298.
[Sardar 2006] Sardar, P.S.; Maity, S.S.; Ghosh, S.; Chatterjee, J.; Maiti, T.K.; Dasgupta, S. Characterization of the tryptophan residues of human placental ribonuclease inhibitor and its complex with bovine pancreatic ribonuclease A by steady-state and time-resolved emission spectroscopy (2006), J. Phys. Chem. B, 110, 21349-21356.
[Tan 2007b] Tan, C.J.; Tong, Y.W. The effect of protein structural conformation on nanoparticle molecular imprinting of ribonuclease A using miniemulsion polymerization (2007), Langmuir, 23, 2722-2730.
[Skewis 2008] Skewis, L.R.; Reinhard, B.M. Spermidine modulated ribonuclease activity probed by RNA plasmon rulers (2008), Nano Lett., 8, 214-220.
[Pouckova 2006] Pouckova, P.; Skvor, J.; Gotte, G.; Vottariello, F.; Slavik, J.T.; Matousek, J.; Laurents, D.V.; Libonati, M.; Soucek, J. Some biological actions of PEG-conjugated RNase A oligomers (2006), Neoplasma, 53, 79-85.
[Schnell 2006] Schnell, C.; Scharnagl, C.; Friedrich, J. Hole burning spectroscopy of ribonuclease A (2006), Phys. Chem. Chem. Phys., 8, 1315-1320.
[Moosavi-Movahedi 2006] Moosavi-Movahedi, A.A.; Gharanfoli, M.; Jalili, S.; Ahmad, F.; Chamani, J.; Hakimelahi, G.H.; Sadeghi, M.; Amani, M.; Saboury, A.A. The correlation of RNase A enzymatic activity with the changes in the distance between Nepsilon2-His12 and N delta1-His119 upon addition of stabilizing and destabilizing salts (2006), Protein J., 25, 117-125.
[Zhang 2006] Zhang, J.; He, H.W.; Wang, Q.; Yan, Y.B. Sequential events in ribonuclease A thermal unfolding characterized by two-dimensional infrared correlation spectroscopy (2006), Protein Pept. Lett., 13, 33-40.
[Younus 2006] Younus, H.; Ulbrich-Hofmann, R.; Saleemuddin, M. Inhibition of pancreatic ribonuclease A aggregation by antibodies raised against the native enzyme and its N-terminal dodecapeptide (2006), Protein Pept. Lett., 13, 673-677.
[Font 2006c] Font, J.; Benito, A.; Lange, R.; Ribo, M.; Vilanova, M. The contribution of the residues from the main hydrophobic core of ribonuclease A to its pressure-folding transition state (2006), Protein Sci., 15, 1000-1009.
[Moussaoui 2007] Moussaoui, M.; Cuchillo, C.M.; Nogues, M.V. A phosphate-binding subsite in bovine pancreatic ribonuclease A can be converted into a very efficient catalytic site (2007), Protein Sci., 16, 99-109.
[Simons 2007] Simons, B.L.; Kaplan, H.; Fournier, S.M.; Cyr, T.; Hefford, M.A. A novel cross-linked RNase A dimer with enhanced enzymatic properties (2007), Proteins, 66, 183-195.
[Ghosh 2007] Ghosh, K.S.; Maiti, T.K.; Debnath, J.; Dasgupta, S. Inhibition of ribonuclease A by polyphenols present in green tea (2007), Proteins, 69, 566-580.
[Pradeep 2007] Pradeep, L.; Kurinov, I.; Ealick, S.E.; Scheraga, H.A. Implementation of a k/k(0) method to identify long-range structure in transition states during conformational folding/unfolding of proteins (2007), Structure, 15, 1178-1189.
[Wang 2006b] Wang, L.; Wu, Y.; Meersman, F. Clarification of the thermally-induced pretransition of ribonuclease A in solution by principal component analysis and two-dimensional correlation infrared spectroscopy (2006), Vib. Spectrosc., 42, 201-205.
[Gautschi 2008] Gautschi, M.; Beintema, J.J. Selection against glycosylation in ruminant pancreatic ribonucleases by replacements in the ancestral carbohydrate attachment site (2008), Biochem. Genet., 46, 446-450.
[Merlino 2009a] Merlino, A.; Krauss, I.R.; Perillo, M.; Mattia, C.A.; Ercole, C.; Picone, D.; Vergara, A.; Sica, F. Towards an antitumor form of bovine pancreatic ribonuclease: The crystal structure of three non-covalent dimeric mutants (2009), Biopolymers, 91, 1029-1037.
[Yagi 2009] Yagi, D.; Yamada, T.; Kurihara, K.; Ohnishi, Y.; Yamashita, M.; Tamada, T.; Tanaka, I.; Kuroki, R.; Niimura, N. A neutron crystallographic analysis of phosphate-free ribonuclease A at 1.7 A resolution (2009), Acta Crystallogr. Sect. D, 65, 892-899.
[Tsirkone 2009] Tsirkone, V.G.; Dossi, K.; Drakou, C.; Zographos, S.E.; Kontou, M.; Leonidas, D.D. Inhibitor design for ribonuclease A: the binding of two 5-phosphate uridine analogues (2009), Acta Crystallogr. Sect. F, 65, 671-677.
[Larson 2010] Larson, S.B.; Day, J.S.; Nguyen, C.; Cudney, R.; McPherson, A. Structure of bovine pancreatic ribonuclease complexed with uridine 5-monophosphate at 1.60 A resolution (2010), Acta Crystallogr. Sect. F, 66, 113-120.
[Allgaier 2010] Allgaier, S.; Weiland, N.; Hamad, I.; Kempken, F. Expression of ribonuclease A and ribonuclease N1 in the filamentous fungus Neurospora crassa (2010), Appl. Microbiol. Biotechnol., 85, 1041-1049.
[Pearce 2009] Pearce, F.G.; Griffin, M.D.; Gerrard, J.A. Does domain swapping improve the stability of RNase A? (2009), Biochem. Biophys. Res. Commun., 382, 114-118.
[Dickson 2009] Dickson, K.A.; Raines, R.T. Silencing an inhibitor unleashes a cytotoxic enzyme (2009), Biochemistry, 48, 5051-5053.
[Almarza 2009] Almarza, J.; Rincon, L.; Bahsas, A.; Brito, F. Molecular mechanism for the denaturation of proteins by urea (2009), Biochemistry, 48, 7608-7613.
[Debnath 2009a] Debnath, J.; Dasgupta, S.; Pathak, T. Nucleoside-amino acid conjugates: An alternative route to the design of ribonuclease A inhibitors (2009), Bioorg. Med. Chem., 17, 4921-4927.
[Debnath 2009b] Debnath, J.; Dasgupta, S.; Pathak, T. Inhibition of ribonuclease A by nucleoside-dibasic acid conjugates (2009), Bioorg. Med. Chem., 17, 6491-6495.
[Pecher 2009] Pecher, P.; Arnold, U. The effect of additional disulfide bonds on the stability and folding of ribonuclease A (2009), Biophys. Chem., 141, 21-28.
[Ercole 2009] Ercole, C.; Colamarino, R.A.; Pizzo, E.; Fogolari, F.; Spadaccini, R.; Picone, D. Comparison of the structural and functional properties of RNase A and BS-RNase: a stepwise mutagenesis approach (2009), Biopolymers, 91, 1009-1017.
[Vila 2009] Vila, R.; Benito, A.; Ribo, M.; Vilanova, M. Mapping the stability clusters in bovine pancreatic ribonuclease A (2009), Biopolymers, 91, 1038-1047.
[Holloway 2009] Holloway, D.E.; Chavali, G.B.; Leonidas, D.D.; Baker, M.D.; Acharya, K.R. Influence of naturally-occurring 5’-pyrophosphate-linked substituents on the binding of adenylic inhibitors to ribonuclease a: an X-ray crystallographic study (2009), Biopolymers, 91, 995-1008.
[Lee 2009] Lee, D.H.; Kim, S.G.; Kweon, D.H.; Seo, J.H. Folding machineries displayed on a cation-exchanger for the concerted refolding of cysteine- or proline-rich proteins (2009), BMC Biotechnol., 9, 27.
[Lopez-Alonso 2010] Lopez-Alonso, J.P.; Bruix, M.; Font, J.; Ribo, M.; Vilanova, M.; Jimenez, M.A.; Santoro, J.; Gonzalez, C.; Laurents, D.V. NMR spectroscopy reveals that RNase A is chiefly denatured in 40% acetic acid: implications for oligomer formation by 3D domain swapping (2010), J. Am. Chem. Soc., 132, 1621-1630.
[Day 2009] Day, I.J.; Maeda, K.; Paisley, H.J.; Mok, K.H.; Hore, P.J. Refolding of ribonuclease A monitored by real-time photo-CIDNP NMR spectroscopy (2009), J. Biomol. NMR, 44, 77-86.
[Samanta 2009] Samanta, A.; Leonidas, D.D.; Dasgupta, S.; Pathak, T.; Zographos, S.E.; Oikonomakos, N.G. Morpholino, piperidino, and pyrrolidino derivatives of pyrimidine nucleosides as inhibitors of ribonuclease A: synthesis, biochemical, and crystallographic evaluation (2009), J. Med. Chem., 52, 932-942.
[Shahhoseini 2009] Shahhoseini, M.; Rabbani Chadegani, A.; Abdosamadi, S. Evidence for the structural stability of ribonucleoprotein LMG(160) under ribonuclease-A treatment (2009), Mol. Cell. Biochem., 321, 65-72.
[Goldschmidt 2010] Goldschmidt, L.; Teng, P.K.; Riek, R.; Eisenberg, D. Identifying the amylome, proteins capable of forming amyloid-like fibrils (2010), Proc. Natl. Acad. Sci. USA, 107, 3487-3492.
[Dechene 2009] Dechene, M.; Wink, G.; Smith, M.; Swartz, P.; Mattos, C. Multiple solvent crystal structures of ribonuclease A: an assessment of the method (2009), Proteins, 76, 861-881.
[Kurpiewska 2009] Kurpiewska, K.; Font, J.; Ribo, M.; Vilanova, M.; Lewi?ski, K. X-ray crystallographic studies of RNase A variants engineered at the most destabilizing positions of the main hydrophobic core: further insight into protein stability (2009), Proteins, 77, 658-669.
[Ghosh 2009] Ghosh, U.; Giri, K.; Bhattacharyya, N.P. Interaction of aurintricarboxylic acid (ATA) with four nucleic acid binding proteins DNase I, RNase A, reverse transcriptase and Taq polymerase (2009), Spectrochim. Acta A. Mol. Biomol. Spectrosc., 74, 1145-1151.
[Arai 2010] Arai, K.; Kumakura, F.; Iwaoka, M. Characterization of kinetic and thermodynamic phases in the prefolding process of bovine pancreatic ribonuclease A coupled with fast SS formation and SS reshuffling (2010), Biochemistry, 49, 10535-10542.
[Doucet 2011] Doucet, N.; Khirich, G.; Kovrigin, E.L.; Loria, J.P. Alteration of hydrogen bonding in the vicinity of histidine 48 disrupts millisecond motions in RNase A (2011), Biochemistry, 50, 1723-1730.
[Cuchillo 2011] Cuchillo, C.M.; Nogues, M.V.; Raines, R.T. Bovine pancreatic ribonuclease: fifty years of the first enzymatic reaction mechanism (2011), Biochemistry, 50, 7835-7841.
[Vottariello 2010] Vottariello, F.; Costanzo, C.; Gotte, G.; Libonati, M. Zero-length dimers of ribonuclease A: further characterization and no evidence of cytotoxicity (2010), Bioconjug. Chem., 21, 635-645.
[Debnath 2010] Debnath, J.; Dasgupta, S.; Pathak, T. Comparative inhibitory activity of 3- and 5-functionalized nucleosides on ribonuclease A (2010), Bioorg. Med. Chem., 18, 8257-8263.
[Samanta 2011] Samanta, A.; Dasgupta, S.; Pathak, T. 5'-modified pyrimidine nucleosides as inhibitors of ribonuclease A (2011), Bioorg. Med. Chem., 19, 2478-2484.
[Geiger 2011] Geiger, R.; Gautschi, M.; Thor, F.; Hayer, A.; Helenius, A. Folding, quality control, and secretion of pancreatic ribonuclease in live cells (2011), J. Biol. Chem., 286, 5813-5822.
[Miller 2010] Miller, K.H.; Karr, J.R.; Marqusee, S. A hinge region cis-proline in ribonuclease A acts as a conformational gatekeeper for C-terminal domain swapping (2010), J. Mol. Biol., 400, 567-578.
[Graham 2011] Graham, D.; Greminger, J. On the information expressed in enzyme structure: more lessons from ribonuclease A (2011), Mol. Divers., 15, 769-779.
[Miller 2011] Miller, K.H.; Marqusee, S. Propensity for C-terminal domain swapping correlates with increased regional flexibility in the C-terminus of RNase A (2011), Protein Sci., 20, 1735-1744.
[Doucet 2010] Doucet, N.; Jayasundera, T.; Simonovic, M.; Loria, J. The crystal structure of ribonuclease a in complex with thymidine-3'-monophosphate provides further insight into ligand binding (2010), Proteins, 78, 2459-2468.
[Fiorini 2014] Fiorini, C.; Gotte, G.; Donnarumma, F.; Picone, D.; Donadelli, M. Bovine seminal ribonuclease triggers Beclin1-mediated autophagic cell death in pancreatic cancer cells (2014), Biochim. Biophys. Acta, 1843, 976-984.
[Merlino 2012] Merlino, A.; Picone, D.; Ercole, C.; Balsamo, A.; Sica, F. Chain termini cross-talk in the swapping process of bovine pancreatic ribonuclease (2012), Biochimie, 94, 1108-1118.
[Tomita 2012] Tomita, S.; Nagasaki, Y.; Shiraki, K. Different mechanisms of action of poly(ethylene glycol) and arginine on thermal inactivation of lysozyme and ribonuclease A (2012), Biotechnol. Bioeng., 109, 2543-2552.
[Gagne 2013] Gagne, D.; Doucet, N. Structural and functional importance of local and global conformational fluctuations in the RNase A superfamily (2013), FEBS J., 280, 5596-5607.
[Amiri 2012] Amiri, R.; Bordbar, A.K.; Laurents, D.V.; Khosropour, A.R.; Mohammadpoor-Baltork, I. Thermal stability and enzymatic activity of RNase A in the presence of cationic gemini surfactants (2012), Int. J. Biol. Macromol., 50, 1151-1157.
[Sakaue 2017] Sakaue, H.; Kinouchi, T.; Fujii, N.; Fujii, N.; Takata, T. Isomeric replacement of a single aspartic acid induces a marked change in protein function the example of ribonuclease A (2017), ACS Omega, 2, 260-267 .
[Vermeire 2015] Vermeire, K.; Allan, S.; Provinciael, B.; Hartmann, E.; Kalies, K.U. Ribonuclease-neutralized pancreatic microsomal membranes from livestock for in vitro co-translational protein translocation (2015), Anal. Biochem., 484, 102-104 .
[Kurpiewska 2016] Kurpiewska, K.; Dziubek, K.; Katrusiak, A.; Font, J.; Ribo, M.; Vilanova, M.; Lewinski, K. Structural investigation of ribonuclease A conformational preferences using high pressure protein crystallography (2016), Chem. Phys., 468, 53-62 .
[Picone 2015] Picone, D.; Donnarumma, F.; Ferraro, G.; Russo Krauss, I.; Fagagnini, A.; Gotte, G.; Merlino, A. Platinated oligomers of bovine pancreatic ribonuclease Structure and stability (2015), J. Inorg. Biochem., 146, 37-43 .